CAMP signaling pathways
Targeting protein–protein interactions in complexes organized by A kinase anchoring proteins. Ana I. Calejo, et al. Front Pharmacol. 2015;6:192. PMC4562273, F1

Schematic illustration of cAMP signaling pathways. Stimulation of G-protein-coupled receptors leads to activation of adenylyl cyclase (AC), which converts ATP into cAMP. cAMP increases in local microdomains and binds to different effectors such as protein kinase A (PKA), cyclic nucleotide gated ion channels and exchange protein directly activated by cAMP (Epac) leading to specific downstream effects. Cyclic nucleotide phosphodiesterases (PDEs) hydrolyse cAMP into AMP and terminates the signal. A-kinase anchoring proteins (AKAPs) anchor the signaling molecules involved in the pathway and target them to specific organelles in the cell.

Text mining of the figure suggests these Homo sapiens genes: ADCY7, PDE2A, PDE3A, PDE6C, PDE8B, ADCY8, PDE1C, PDE4A, ADCY6, ADCY4, ADCY10, RAPGEF3, ADCY9, PDE11A, PDE1A, PDE6B, ADCY5, PDE1B, PDE4C, PDE3B, PDE6A, PDE4B, ADCY1, PDE4D, ADCY3, PDE10A, PDE8A, ADCY2, PDE9A, PDE7A, PDE7B
